arachidonate biosynthesis I (6-desaturase, lower eukaryotes)

Organisms with evidence: Physcomitrium patens
Source: PlantCyc 17.0

Reaction steps:
1. a [glycerolipid]-linoleate + dioxygen + 2 ferrocytochrome b5 + 2 H+ => a [glycerolipid]-γ-linolenate + 2 ferricytochrome b5 + 2 H2O (EC 1.14.19.47; RXN-11680)
   enzyme: fatty acid Δ6-desaturase [Ceratodon purpureus], encoded by Des6; evidence: PMID 10848999. Note: CpDes6 is a fatty acid Δ6-desaturase that introduces a Δ6-double bond into Δ9-unsaturated fatty acid substrates. When expressed and analyzed in transgenic yeast cells, linoleic acid (18:2) was shown to be the best substrate of CpDes6.
   enzyme: fatty acid Δ6-desaturase [Ceratodon purpureus], encoded by Acet6; evidence: PMID 10848999. Note: CpAcet6 is a bifunctional enzyme that has both fatty acid Δ6-desaturase and fatty acid Δ6-acetylenase activities. The desaturase activity was shown, in transgenic yeast cells, to introduce a Δ6-double bond into Δ9-unsaturated fatty acid substrates. The acetylenase activity further converted the Δ6-double bond to a triple bond. γ-linolenic acid was the preferred substrate.
2. a [glycerolipid]-γ-linolenate + coenzyme A => γ-linolenoyl-CoA + a glycerolipid (EC 2.3.1.23; RXN-16043)
   enzyme: lysophospholipid γ-linolenoyltransferase [Arabidopsis thaliana], encoded by LPLAT1 (AT1G12640); evidence: PMID 18154737, 22233193, 24189065. Note: Acyl-CoA:lysophospholipid acyltransferase (LPLAT) enzymes have central roles in acyl editing of phospholipids. These enzymes catalyze acyl exchange between acyl-CoA and position sn-2 of several phospholipids. The LPLAT1 gene of Arabidopsis thaliana encodes an enzyme that interacts with several phopholipids, including sn-phosphatidylcholin (PC), phosphatidylethanolamine (PE), and phosphatidylserine (PS). It can also interact with phosphatidylglycerol (PG) in vitro. In the forward reaction the enzyme incorporates acyl-CoAs into lysophospholipids, where they are often subject to further desaturation. In the reverse direction the enzyme releases the polyunsaturated acyl-CoAs, enabling their incorporation into diacylglycerol and triacylglycerol via the Kennedy pathway. The forward reaction involves the breaking of a thioester bond and forming an oxygen ester, and is strongly exothermic. Thus equilibrium of the LPCAT reaction favors the forward direction, and the reverse reaction requires that the pool sizes of acyl-CoAs is very small. The LPLAT1 gene of Arabidopsis thaliana was cloned and expressed in yeast and characterized biochemically in microsomal preparations of the cells. In the forward direction the enzyme showed a preference for C18-unsaturated acyl-CoAs, and was able to acylate both sn positions of PC, with a preference for the sn-2 position. When acting in the reverse direction, the enzyme had similar activity with sn-2-bound oleoyl, linoleoyl, and linolenoyl groups. It catalyzed the removal of a ricinoleoyl group 4–6-fold faster.
3. malonyl-CoA + γ-linolenoyl-CoA + H+ => 3-oxodihomo γ-linolenoyl-CoA + coenzyme A + CO2 (EC 2.3.1; RXN-12777)
   enzyme: γ-linolenate elongase [Physcomitrium patens], encoded by PSE1; located in endoplasmic reticulum; evidence: PMID 12164806. Note: The Physcomitrella patens PSE1, a component of Δ6 elongase, is highly selective for delta6 polyunsaturated fatty acids. PSE1 is a single copy gene in P. patens. It has no sequence similarity to plant KCS/FAE family.
4. 3-oxodihomo γ-linolenoyl-CoA + NAD(P)H + H+ => (3R)-hydroxydihomo γ-linolenoyl-CoA + NAD(P)+ (EC 1.1.1.330; RXN-12968)
   no enzyme is linked to this step in the database
5. (3R)-hydroxydihomo γ-linolenoyl-CoA => (2E,8Z,11Z,14Z)-icosatetraenoyl-CoA + H2O (EC 4.2.1.134; RXN-12969)
   no enzyme is linked to this step in the database
6. (2E,8Z,11Z,14Z)-icosatetraenoyl-CoA + NADH + H+ => dihomo γ-linolenoyl-CoA + NAD+ (EC 1.3.1.93; RXN-12971)
   no enzyme is linked to this step in the database
7. dihomo γ-linolenoyl-CoA + a glycerolipid => a [glycerolipid]-di-homo-γ-linolenate + coenzyme A (EC 2.3.1.23; RXN-16044)
   no enzyme is linked to this step in the database
8. a [glycerolipid]-di-homo-γ-linolenate + 2 ferrocytochrome b5 + dioxygen + 2 H+ => a [glycerolipid]-arachidonate + 2 ferricytochrome b5 + 2 H2O (EC 1.14.19.30; RXN-8346)
   enzyme: di-homo-γ-linolenate Δ5 desaturase [Chlamydomonas reinhardtii], encoded by Cre10.g453600; evidence: PMID 16267098. Note: The Chlamydomonas Δ5 desaturase contains a cytochrome b5 domain at the N-terminal. Expressing the cDNA in yeast followed by feeding potential substrate fatty acids and subsequently examining the lipid profile indicated that it is a Δ5 desaturase. It acted specifically on 18:2Δ9,12 and 18:3Δ9,12,15 fatty acids, and had a preference for acyl chains of phosphatidylcholine in the transgenic yeast. Surprisingly, the heterologously expressed Chlamydomonas cDNA also had Δ7 desaturase activity, although the activity was 5-10 fold lower than its Δ5 desaturase activity.
   enzyme: di-homo-γ-linolenate Δ5 desaturase [Physcomitrium patens], encoded by PPDES5

Genes (6): Des6, Acet6, LPLAT1, PSE1, Cre10.g453600, PPDES5

Identifier: PWY-5353
Pathway class: Arachidonate Biosynthesis
Linked pathways: a [glycerolipid]-linoleate -> linoleate biosynthesis I (plants)
Expected taxonomic range: Chlorophyta; Bryophyta
References: PMID 16728405, 9744093, 12164806

Summary:
Saturated and mono-unsaturated very long chain fatty acids (fatty acids with more than 18 carbons, see very long chain fatty acid biosynthesis) are common constituents of the plant cuticle. Polyunsaturated very long chain fatty acids, however, are not commonly found in higher plants. They accumulate in many algae, mosses and ferns. They are found in all major glycerol lipids and represent major constituents of membranes but their function in these lower plants is not clear. In human, arachidonic acids (ARA, 20:4Δ5,8,11,14) and eicosapentaenoic acid (EPA, 20:5Δ5,8,11,14,17) are precursors of the regulatory molecules eicosanoids. Eicosanoids are involved in many cellular functions including vascular permeability, inflammation, regulation of immune system, blood clotting, neurotransmission and cholesterol metabolism. The biosynthesis of ARA and EPA in the moss P. patens starts with linoleic acid (18:2Δ9,12) and linolenic acid (18:3Δ9,12,15), respectively, and involves a sequential delta6 desaturation, delta6 elongation and a delta5 desaturation. The delta5 and delta6 desaturases introduce the new double bond between the first double bond and the carboxyl end of the fatty acid, known as the carboxyl-directed desaturation. It differs from the methyl-directed desaturation, which works toward the methyl end of the fatty acid.
